Reaction: ATP + D-Ribose 5-phosphate <-> ADP + D-Ribose 1,5-bisphosphate (SABIO-RK)

Aeropyrum pernix: 6-phosphofructokinase (EC 2.7.1.11), APE_0012 (Q9YG89). Source: Sequence, expression, and characterization of the first archaeal ATP-dependent 6-phosphofructokinase, a non-allosteric enzyme related to the phosphofructokinase-B sugar kinase family, from the hyperthermophilic crenarchaeote Aeropyrum pernix (PMID 11797046).
  D-Ribose 5-phosphate + ATP => D-Ribose 1,5-bisphosphate + ADP; rate law Michaelis-Menten; recombinant; pH 6.7, 85 °C; Km(D-Ribose 5-phosphate) 0.003 M, concentration(D-Ribose 5-phosphate) 0.0002 to 0.005 M, concentration(ATP) 0.002 M, Vmax 4.167e-05 katal g^-1